Curated chemical-gene interactions, Comparative Toxicogenomics Database
Organism: Mus musculus

Effects on cell and tissue processes:
- the compound inhibits the reaction [Resveratrol inhibits the reaction [Carrageenan results in increased behavioral response to chemical pain]], in Animal Structures, Foot (PMID 30763598)

Compound: clocinnamox (MeSH C076806)
